An Ecological Basis for Dual Genetic Code Expansion in Marine Deltaproteobacteria
An Ecological Basis for Dual Genetic Code Expansion in Marine Deltaproteobacteria. Veronika Kivenson, et al. Front Microbiol. 2021;12:680620. PMC8318568, F2

(A) Schematic of Deltaproteobacterial-bbl cell and metabolic potential with green and yellow icons indicating machinery necessary for genetic code expansion for Pyl and Sec, respectively. Blue icons indicate proteins in the Wood-Ljungdahl pathway, pink icons indicate proteins in the benzoyl CoA pathway, and light purple is involved in dehalogenation. Gene and compound abbreviations: PylB, 3-methylornithine synthase; PylC, 3-methylornithine–L-lysine ligase; PylD, 3-methylornithyl-N6-L-lysine dehydrogenase; Pyl synthetase, pyrrolysyl-tRNA synthetase; Pyl tRNA, pyrrolysine transfer RNA; ramA, methylamine methyltransferase corrinoid protein reductive activase; cognate corrinoid, methyltransferase cognate corrinoid protein; SelD, selenide, water dikinase; SelA, L-seryl-tRNA(Sec) selenium transferase; SelB, selenocysteine-specific translation elongation factor, Sec-tRNA, selenocysteine transfer RNA; SECIS Element, selenocysteine insertion sequence element; EhuC, ectoine hydroxyectoine ABC transporter C; EhuA, ectoine hydroxyectoine ABC transporter A; LAO binding, lysine-arginine-ornithine binding periplasmic protein, rdhA, reductive dehalogenase; DDT, Dichlorodiphenyltrichloroethane; DDD, dichlorodiphenyldichloroethane; THF, tetrahydrofolate; metF, methylenetetrahydrofolate reductase; folD, methylene-tetrahydrofolate (CH2-THF) dehydrogenase/cyclohydrolase; bcrABCD, benzoyl CoA reductase subunits A,B,C,D; dch, dienoyl-CoA hydratase; bamQ, 6-hydroxycyclohex-1-ene-1-carbonyl-CoA dehydrogenase; bamA, 6-oxocylcohex-1-ene-1-carbonyl-CoA hydrolase; sat, sulfate adenylyltransferase; apr, adenylylsulfate reductase, dsr, dissimilatory sulfite reductase subunit alpha and beta. (B) Secondary structures of the pyrrolysine tRNA and selenocysteine tRNA from Deltaproteobacteria-bbl genomes. Green text indicates match with Methanosarcina tRNA sequence, including the corresponding CUA anticodon. Additionally, the boxes and circles show locations of highly conserved regions of the Methanosarcina pyrrolysine tRNA. Small black dots in stems indicate wobble base pairs.

Candidate Homo sapiens genes, from OCR of the figure and alias matching: DDT, GC, MT-TA
